MYL12A
Organism: Homo sapiens
Protein name: Myosin regulatory light chain 12A

Receptors in cell-cell communication lists:
1. CD69 (Early activation antigen CD69): listed by ConnectomeDB2025; PMID 28783682